One carbon pool by folate in Acinetobacter baumannii AYE
Subsystem of iCN718, a genome-scale metabolic model of Acinetobacter baumannii AYE. It holds 9 reactions and 8 genes.

- 5,10-Methylenetetrahydrofolate + Nicotinamide adenine dinucleotide phosphate <-> 5,10-Methenyltetrahydrofolate + Nicotinamide adenine dinucleotide phosphate - reduced in the cytosol. Methylenetetrahydrofolate dehydrogenase (NADP) (EC 1.5.1.5), encoded by ABAYE_RS04600.
- H2O + 5,10-Methenyltetrahydrofolate -> 10-Formyltetrahydrofolate + H+ in the cytosol. Methenyltetrahydrofolate cyclohydrolase (EC 3.5.4.9, 1.5.1.15), encoded by ABAYE_RS04600.
- H2O + 5,10-Methenyltetrahydrofolate <-> 10-Formyltetrahydrofolate in the cytosol. Methenyltetrahydrofolate cyclohydrolase (EC 3.5.4.9, 1.5.1.15), encoded by ABAYE_RS04600.
- 10-Formyltetrahydrofolate + H2O -> Formate + H+ + 5,6,7,8-Tetrahydrofolate in the cytosol. Formyltetrahydrofolate deformylase (EC 3.5.1.10), encoded by ABAYE_RS16520.
- 7,8-Dihydrofolate + H+ + Nicotinamide adenine dinucleotide phosphate - reduced <-> Nicotinamide adenine dinucleotide phosphate + 5,6,7,8-Tetrahydrofolate in the cytosol. Dihydrofolate reductase (EC 1.5.1.3), encoded by ABAYE_RS16490 or ABAYE_RS19460 or ABAYE_RS18090.
- 2 H+ + 5,10-Methylenetetrahydrofolate + Nicotinamide adenine dinucleotide phosphate - reduced -> 5-Methyltetrahydrofolate + Nicotinamide adenine dinucleotide phosphate in the cytosol. 5 10 methylenetetrahydrofolatereductase  NADPH (EC 1.5.1.20), encoded by ABAYE_RS06150 or ABAYE_RS09260.
- 2 H+ + 5,10-Methylenetetrahydrofolate + Nicotinamide adenine dinucleotide - reduced <-> 5-Methyltetrahydrofolate + Nicotinamide adenine dinucleotide in the cytosol. 5,10-methylenetetrahydrofolate reductase (NADH) (EC 1.5.1.20), encoded by ABAYE_RS06150 or ABAYE_RS09260.
- DUMP C9H11N2O8P + 5,10-Methylenetetrahydrofolate -> 7,8-Dihydrofolate + DTMP C10H13N2O8P in the cytosol. Thymidylate synthase (EC 2.1.1.45), encoded by ABAYE_RS16485.
- 7,8-Dihydrofolate + H+ + Nicotinamide adenine dinucleotide - reduced -> Nicotinamide adenine dinucleotide + 5,6,7,8-Tetrahydrofolate in the cytosol. Dihydrofolate reductase (NAD+) (EC 1.5.1.3), encoded by ABAYE_RS16490 or ABAYE_RS19460 or ABAYE_RS18090.

Genes: ABAYE_RS16490, ABAYE_RS19460, ABAYE_RS18090, ABAYE_RS04600, ABAYE_RS06150, ABAYE_RS09260, ABAYE_RS16485, ABAYE_RS16520